Organism: Syntrophotalea carbinolica (strain DSM 2380 / NBRC 103641 / GraBd1) (Pelobacter carbinolicus)

Sub-pathway: D-glyceraldehyde 3-phosphate and beta-D-fructose 6-phosphate from D-ribose 5-phosphate and D-xylulose 5-phosphate (non-oxidative stage)
Step 2 of 3: Transaldolase, gene tal (Pcar_0248), UniProt Q3A7Y3, EC 2.2.1.2
  D-sedoheptulose 7-phosphate + D-glyceraldehyde 3-phosphate = D-erythrose 4-phosphate + beta-D-fructose 6-phosphate [RHEA:17053]
  Location: Cytoplasm
  Function: Transaldolase involved in the non-oxidative phase in the pentose phosphate pathway. Catalyzes the reversible conversion of sedoheptulose-7-phosphate and D-glyceraldehyde 3-phosphate into erythrose-4-phosphate and beta-D-fructose 6-phosphate. Transaldolase is important for the balance of metabolites in the pentose-phosphate pathway.
  Evidence for the pathway: by sequence model

Pathway: pentose phosphate pathway (carbohydrate degradation) in Syntrophotalea carbinolica (strain DSM 2380 / NBRC 103641 / GraBd1) (Pelobacter carbinolicus).
